Vcam1: innate immunity interactions
Curated in InnateDB. Organism: Mus musculus.

Lgals3 interacts with Vcam1 (physical association). coimmunoprecipitation, fibroblast, embryonic fibroblast cell line, PMID 19858221
Relb physically interacts with Vcam1 (physical interaction; Vcam1 dna). chromatin immunoprecipitation assays, stromal cell, spleen, PMID 15470505